Automatic matches of the figure's words to Homo sapiens gene names (unchecked): AKT1, AKT3, AKT2, PDGFB

Caption: Hypothetical mechanism underlying the suppressive effect of UVC on pancreatic cancer cell migration. In pancreatic cancer cells, PDGF-BB strongly induces cell migration via the Akt pathway. However, UVC suppresses phosphorylation of Akt and subsequent GSK-3β, resulting in the inhibition of pancreatic cancer cell migration.
Paper: UVC irradiation suppresses platelet-derived growth factor-BB-induced migration in human pancreatic cancer cells. JUNJI KAWAGUCHI, et al. Oncol Rep. 2012 Apr;27(4):935-939. PMC3583433, Figure 5
Pathway figure: Hypothetical mechanism underlying the suppressive effect of UVC on pancreatic cancer cell migration
